Pathway figure: METTL3 mediates Ang-II-induced cardiac hypertrophy through accelerating pri-miR-221/222 maturation in an m6A-dependent manner
Paper: METTL3 mediates Ang-II-induced cardiac hypertrophy through accelerating pri-miR-221/222 maturation in an m6A-dependent manner. Rui Zhang, et al. Cell Mol Biol Lett. 2022;27:55. PMC9284900, F8
Candidate Homo sapiens genes, from OCR of the figure and alias matching: METTL3, DROSHA, DKK2, CTNNB1
Candidate Mus musculus genes, from OCR of the figure and alias matching: Mettl3, Drosha, Dkk2, Ctnnb1, Myc

Caption: Graphical abstract of the whole study. METTL3 in CMs was upregulated in response to Ang-II, promoting m6A modification on pri-miR-221/222, thus leading to increased miR-221/222 expression. Subsequently, DKK2 was inhibited and Wnt/β‐catenin/c-Myc pathway was activated, finally promoting myocardial hypertrophy
